Reaction: L-aspartate:2-oxo acid aminotransferase
KEGG reaction R00493

Equation
L-Aspartate + 2-Oxo acid <=> alpha-Amino acid + Oxaloacetate

Compounds
* Oxaloacetate (C00036, C4H4O5)
* L-Aspartate (C00049, C4H7NO4)
* 2-Oxo acid (C00161, C2HO3R)
* alpha-Amino acid (C05167, C2H4NO2R)

Substrate-product pairs
* Oxaloacetate / L-Aspartate (RC00006)
* 2-Oxo acid / alpha-Amino acid (RC00025)

Enzymes
* (EC 2.6.1.-)

Comment
* general reaction
